MetaCyc pathway: dimethylsulfoniopropanoate degradation I (cleavage)

1 reaction in ModelSEED biochemistry, ordered through shared intermediates.

1. rxn01876 | S,S-Dimethyl-beta-propiothetin dimethyl-sulfide-lyase | DMSP => H+ + Acrylate + Methyl sulfide | EC 4.4.1.3

Classes: Dimethylsulfoniopropanoate Degradation; Sulfur Compound Metabolism; Inorganic Nutrient Metabolism; Degradation/Utilization/Assimilation

Contained in: superpathway of dimethylsulfoniopropanoate degradation